Parenti-Mignot neurodevelopmental syndrome
KEGG disease H02615
Category: Congenital malformation

Parenti-Mignot neurodevelopmental syndrome (PMNDS) is a neurodevelopmental syndrome characterized by intellectual disability, speech delay, motor delay, behavioral problems, and epilepsy. It has been reported that missense and truncating variants in CHD5 cause this disease. CHD5 belongs to a highly conserved family of genes encoding ATP-dependent chromatin remodeling complex subunits.

Genes
* CHD5 (chromodomain helicase DNA binding protein 5)

Classification
* Human diseases in ICD-11 classification > 20 Developmental anomalies > LD90  Conditions with disorders of intellectual development as a relevant clinical feature

Cross-references
* ICD-11: LD90.Y
* OMIM: 619873

References
* Parenti I et al. Missense and truncating variants in CHD5 in a dominant neurodevelopmental disorder with intellectual disability, behavioral disturbances, and epilepsy. Hum Genet 140:1109-1120 (2021) doi:10.1007/s00439-021-02283-2
